Organism: Escherichia coli K-12
EC: 2.7.7.77

## Reactions catalysed
Molybdopterin guanine dinucleotide + Guanosine triphosphate + Hydrogen Ion => Guanylyl molybdenum cofactor + diphosphate

## Function
Involved in catalytic activity. Links a guanosine 5'-phosphate to molydopterin (MPT) forming molybdopterin guanine dinucleotide (MGD).

Enzyme or complex: molybdenum cofactor guanylyltransferase (Molybdopterin-guanine dinucleotide biosynthesis protein A, mobA, UniProt P32173)